4-Hydroxymethylsalicylaldehyde (cpd09811) in ModelSEED biochemistry

formula C8H8O3, charge 0, mass 152.0; SMILES O=Cc1ccc(CO)cc1O; InChIKey OWAQGWDSFNLJGH-UHFFFAOYSA-N

Synonyms: 2-Hydroxy-4-hydroxymethyl-benzaldehyde

KEGG C14108

Formed in:
- H2O + 2-Hydroxy-4-hydroxymethylbenzalpyruvate <=> Pyruvate + 4-Hydroxymethylsalicylaldehyde (rxn04743, EC 4.2.1.-)
Consumed in:
- H2O + NAD + 4-Hydroxymethylsalicylaldehyde => NADH + 2 H+ + 4-Hydroxymethylsalicylate (rxn04744, EC 1.2.1.-)